Caption: Metabolic pathways of fentanyl. Schematic view of metabolites detected in human. N-dealkylation represents the main metabolic pathway [44]
Paper: Fentanyl and its derivatives: Pain-killers or man-killers?. Jiri Patocka, et al. Heliyon. 2024 Apr 30;10(8). PMC11031787, F4
Pathway figure: Metabolic pathways of fentanyl
